RHEA:77267: 1-(9Z-octadecenoyl)-sn-glycerol + (9Z)-octadecenoyl-CoA = 1,3-di-(9Z-octadecenoyl)-glycerol + CoA

Left side:
- 1-(9Z-octadecenoyl)-sn-glycerol [1-oleoyl-sn-glycerol]: CHEBI:75757; formula C21H40O4, charge 0; SMILES CCCCCCCC/C=C\CCCCCCCC(=O)OC[C@@H](O)CO
- (9Z)-octadecenoyl-CoA [oleoyl-CoA(4−)]: CHEBI:57387; formula C39H64N7O17P3S, charge -4; SMILES CCCCCCCC/C=C\CCCCCCCC(=O)SCCNC(=O)CCNC(=O)[C@H](O)C(C)(C)COP(=O)([O-])OP(=O)([O-])OC[C@H]1O[C@@H](n2cnc3c(N)ncnc32)[C@H](O)[C@@H]1OP(=O)([O-])[O-]
Right side:
- 1,3-di-(9Z-octadecenoyl)-glycerol [1,3-dioleoylglycerol]: CHEBI:75735; formula C39H72O5, charge 0; SMILES CCCCCCCC/C=C\CCCCCCCC(=O)OCC(O)COC(=O)CCCCCCC/C=C\CCCCCCCC
- CoA [coenzyme A(4−)]: CHEBI:57287; formula C21H32N7O16P3S, charge -4; SMILES CC(C)(COP(=O)([O-])OP(=O)([O-])OC[C@H]1O[C@@H](n2cnc3c(N)ncnc32)[C@H](O)[C@@H]1OP(=O)([O-])[O-])[C@@H](O)C(=O)NCCC(=O)NCCS
Reaction SMILES (left to right): CCCCCCCC/C=C\CCCCCCCC(=O)OC[C@@H](O)CO.CCCCCCCC/C=C\CCCCCCCC(=O)SCCNC(=O)CCNC(=O)[C@H](O)C(C)(C)COP(=O)([O-])OP(=O)([O-])OC[C@H]1O[C@@H](N2C=NC3=C2N=CN=C3N)[C@H](O)[C@@H]1OP(=O)([O-])[O-]>>CCCCCCCC/C=C\CCCCCCCC(=O)OCC(O)COC(=O)CCCCCCC/C=C\CCCCCCCC.CC(C)(COP(=O)([O-])OP(=O)([O-])OC[C@H]1O[C@@H](N2C=NC3=C2N=CN=C3N)[C@H](O)[C@@H]1OP(=O)([O-])[O-])[C@@H](O)C(=O)NCCC(=O)NCCS
Status: approved, chemically balanced.
Specific form of: a 1-acyl-sn-glycerol + an acyl-CoA = a 1,3-diacyl-sn-glycerol + CoA (RHEA:77559); 1-(9Z-octadecenoyl)-glycerol + (9Z)-octadecenoyl-CoA = 1,3-di-(9Z-octadecenoyl)-glycerol + CoA (RHEA:77567)

Enzymes curated in Swiss-Prot (5 proteins, 3 organisms):
- Homo sapiens (Human): MOGAT2, 2-acylglycerol O-acyltransferase 2 (Q3SYC2; physiological direction left-to-right; experimental; PMID:12621063); MOGAT1, 2-acylglycerol O-acyltransferase 1 (Q96PD6; physiological direction left-to-right; by similarity)
- Mus musculus (Mouse): Mogat2, 2-acylglycerol O-acyltransferase 2 (Q80W94; physiological direction left-to-right; experimental; PMID:12730219); Mogat1, 2-acylglycerol O-acyltransferase 1 (Q91ZV4; physiological direction left-to-right; experimental; PMID:12077311)
- Bos taurus (Bovine): MOGAT1, 2-acylglycerol O-acyltransferase 1 (Q70VZ7; physiological direction left-to-right; by similarity)

Literature: PMID:12077311
